C2cd5 (MGI:MGI:1921991)
Organism: Mus musculus
Type: Gene Ontology causal activity model

Annotated activities:
- C2cd5 has calcium ion binding [direct assay: PMID 21907143]
- C2cd5 acts causally upstream of or within protein localization to plasma membrane [mutant phenotype: PMID 21907143]
- C2cd5 acts causally upstream of or within positive regulation of D-glucose import across plasma membrane [genetic interaction: PMID 21907143]
- C2cd5 acts causally upstream of or within vesicle fusion [mutant phenotype: PMID 21907143]
Other statements:
- C2cd5 (located in plasma membrane) [direct assay: PMID 21907143]